Caption: MapMan and KEGG analysis of the DEGs in the mutants. (A) Kyoto Encyclopedia of Genes and Genomes (KEGG) analysis of the differentially expressed genes (DEGs) in d10 vs. WT and d14 vs. WT. (B) Overview of the secondary metabolism-related DEGs in the mutants. (C) Enrichment of DEGs into biotic stress pathways in d10 (blue rectangle) and d14 (red rectangle). In the heat maps in B and C, red and blue indicate upregulation or downregulation in the mutants compared with the WT, respectively. Colored boxes in each region represent multiple variations in gene expression. (D) qRT-PCR based expression levels of WRKY45 and ST1 in d10, d14, and WT. The data are represented as mean ± SD of two biological replicates. The Student’s t-test analysis indicates a significant difference (compared with WT, * p < 0.05, ** p < 0.01).
Paper: Integrative Metabolomic and Transcriptomic Analyses Reveal Metabolic Changes and Its Molecular Basis in Rice Mutants of the Strigolactone Pathway. Xiujuan Zhou, et al. Metabolites. 2020 Nov;10(11):425. PMC7693813, F4
Pathway figure: MapMan and KEGG analysis of the DEGs in the mutants
